Automatic matches of the figure's words to Homo sapiens gene names (unchecked): HMGCR

Caption: First part of the biosynthetic pathway of sterols. Solid arrows mean one reaction and doted arrow multiple steps. HMG-CoA, 3-hydroxymethyl-3-glutaryl coenzyme A; HMGR, HMG-CoA reductase; IPP, Isopentyl pyrophosphate; DMAPP, Dimethylalkyl pyrophosphate; FPP, Farnesyl pyrophosphate; SQS, squalene synthase; SQE, squalene epoxidase.
Paper: Vitamin D in plants: a review of occurrence, analysis, and biosynthesis. Rie B. Jäpelt, et al. Front Plant Sci. 2013;4:136. PMC3651966, F4
Pathway figure: First part of the biosynthetic pathway of sterols
